INO80B-WBP1 (Homo sapiens): relations recorded in Comparative Toxicogenomics Database

INO80B-WBP1 is affected by cisplatin [PMID 27392435]; doxorubicin [PMID 29803840].